Organism: Tolumonas auensis (strain DSM 9187 / NBRC 110442 / TA 4)

Sub-pathway: CTP from UDP
Step 2 of 2: CTP synthase, gene pyrG (Tola_2743), UniProt C4LBR2, EC 6.3.4.2
  UTP + L-glutamine + ATP + H2O = CTP + L-glutamate + ADP + phosphate + 2 H(+) [RHEA:26426]
  L-glutamine + H2O = L-glutamate + NH4(+) [RHEA:15889]
  UTP + NH4(+) + ATP = CTP + ADP + phosphate + 2 H(+) [RHEA:16597]
  Regulation: Allosterically activated by GTP, when glutamine is the substrate; GTP has no effect on the reaction when ammonia is the substrate. The allosteric effector GTP functions by stabilizing the protein conformation that binds the tetrahedral intermediate(s) formed during glutamine hydrolysis. Inhibited by the product CTP, via allosteric rather than competitive inhibition.
  Function: Catalyzes the ATP-dependent amination of UTP to CTP with either L-glutamine or ammonia as the source of nitrogen. Regulates intracellular CTP levels through interactions with the four ribonucleotide triphosphates.
  Evidence for the pathway: by sequence model

Pathway: CTP biosynthesis via de novo pathway (pyrimidine metabolism) in Tolumonas auensis (strain DSM 9187 / NBRC 110442 / TA 4).
